iRM23NL: Genome-scale metabolic model of Rothia mucilaginosa DSM20746 (BioModels MODEL2310240001): D-Amino acid metabolism
Organism: Rothia mucilaginosa ATCC 25296
6 reactions and 5 genes.

1. Alanine racemase (ALAR), EC 5.1.1.1
   L-Alanine ⇌ D-Alanine  (cytosol)
   Genes: alr

2. D-alanine-D-alanine ligase (reversible) (ALAALAr), EC 6.3.2.4
   2 D-Alanine + ATP → ADP + D-Alanyl-D-alanine + H+ + Phosphate  (cytosol)
   Genes: ROTMU0001_RS00260

3. Diaminopimelate epimerase (DAPE), EC 5.1.1.7
   LL-2,6-Diaminoheptanedioate → Meso-2,6-Diaminoheptanedioate  (cytosol)
   Genes: dapF

4. Diaminopimelate decarboxylase (DAPDC), EC 4.1.1.20
   Meso-2,6-Diaminoheptanedioate + H+ → CO2 + L-Lysine  (cytosol)
   Genes: ROTMU0001_RS01660

5. Glutamate racemase (GLUR), EC 5.1.1.3
   L-Glutamate → D-Glutamate  (cytosol)
   Genes: murI

6. UDP-N-acetylmuramoyl-L-alanyl-D-glutamate synthetase (UAMAGS), EC 6.3.2.9
   ATP + D-Glutamate + UDP-N-acetylmuramoyl-L-alanine → ADP + H+ + Phosphate + UDP-N-acetylmuramoyl-L-alanyl-D-glutamate  (cytosol)